Pathway figure: Network modelling reveals the mechanism underlying colitis-associated colon cancer and identifies novel combinatorial anti-cancer targets
Paper: Network modelling reveals the mechanism underlying colitis-associated colon cancer and identifies novel combinatorial anti-cancer targets. Junyan Lu, et al. Sci Rep. 2015;5:14739. PMC4597205, Figure 6
Automatic matches of the figure's words to Homo sapiens gene names (unchecked): CASP7, CASP8, CASP4, CASP5, CASP12, BCL2, CASP1, CASP6, AKT2, PIK3CG, PIK3R3, PIK3CB, PIK3CD, CASP9, CASP10, PIK3R6, PIK3R5, CASP14, CASP2, CASP3, AKT3, PIK3R4, AKT1, PIK3CA

Caption: Ceramide directly or indirectly targets mitochondria, leading to the release of apoptotic proteins, such as cytochrome C, and activates caspases. However, if the PI3K/AKT pathway is activated by an inflammatory stimulus or other growth factors, it can preserve the integrity of the mitochondrial outer membrane by activating the anti-apoptotic BCL-2 family of proteins, such as BCL-2 or BCL-xL, by inhibiting PP2A or BAD. Therefore, ceramide and PI3K/AKT pathway inhibitors exert a synergistic cytotoxic effect on cancer cells. Note: the arrows in this simplified scheme are not intended to indicate direct physiological interactions.
